Haecon_GEMv05: Formation and hydrolysis of cholesterol esters (part 2 of 2)
Organism: Haemonchus contortus
179 reactions and 4 genes.

- (13Z)-octadecenoyl-CoA + cholesterol -> cholesterol-ester-13-octade + CoA in the endoplasmic reticulum. Acyl-CoA:cholesterol O-acyltransferase (EC 2.3.1.26), encoded by V3C99_004758.
- cholesterol-ester-13-octade + H2O -> (13Z)-octadecenoic acid + cholesterol + H+ in the endoplasmic reticulum. Steryl-ester acylhydrolase (EC 3.1.1.13), encoded by V3C99_000399 or V3C99_000401 or V3C99_000731.
- cholesterol + cis-vaccenoyl-CoA -> cholesterol-ester-cis-vac + CoA in the endoplasmic reticulum. Acyl-CoA:cholesterol O-acyltransferase (EC 2.3.1.26), encoded by V3C99_004758.
- cholesterol-ester-cis-vac + H2O -> cholesterol + cis-vaccenic acid + H+ in the endoplasmic reticulum. Steryl-ester acylhydrolase (EC 3.1.1.13), encoded by V3C99_000399 or V3C99_000401 or V3C99_000731.
- cholesterol + oleoyl-CoA -> cholesterol-ester-ol + CoA in the endoplasmic reticulum. Acyl-CoA:cholesterol O-acyltransferase (EC 2.3.1.26), encoded by V3C99_004758. PMID 2760547, 7822296, 9242919.
- cholesterol-ester-ol + H2O -> cholesterol + H+ + oleate in the endoplasmic reticulum. Steryl-ester acylhydrolase (EC 3.1.1.13), encoded by V3C99_000399 or V3C99_000401 or V3C99_000731. PMID 11230747, 8112342.
- (9E)-octadecenoyl-CoA + cholesterol -> cholesterol-ester-9-octa + CoA in the endoplasmic reticulum. Acyl-CoA:cholesterol O-acyltransferase (EC 2.3.1.26), encoded by V3C99_004758.
- cholesterol-ester-9-octa + H2O -> cholesterol + elaidate + H+ in the endoplasmic reticulum. Steryl-ester acylhydrolase (EC 3.1.1.13), encoded by V3C99_000399 or V3C99_000401 or V3C99_000731.
- (7Z)-octadecenoyl-CoA + cholesterol -> cholesterol-ester-7-octade + CoA in the endoplasmic reticulum. Acyl-CoA:cholesterol O-acyltransferase (EC 2.3.1.26), encoded by V3C99_004758.
- cholesterol-ester-7-octade + H2O -> (7Z)-octadecenoic acid + cholesterol + H+ in the endoplasmic reticulum. Steryl-ester acylhydrolase (EC 3.1.1.13), encoded by V3C99_000399 or V3C99_000401 or V3C99_000731.
- (6Z,9Z)-octadecadienoyl-CoA + cholesterol -> cholesterol-ester-6,9-octa + CoA in the endoplasmic reticulum. Acyl-CoA:cholesterol O-acyltransferase (EC 2.3.1.26), encoded by V3C99_004758.
- cholesterol-ester-6,9-octa + H2O -> (6Z,9Z)-octadecadienoic acid + cholesterol + H+ in the endoplasmic reticulum. Steryl-ester acylhydrolase (EC 3.1.1.13), encoded by V3C99_000399 or V3C99_000401 or V3C99_000731.
- cholesterol + nonadecanoyl-CoA -> cholesterol-ester-nanode + CoA in the endoplasmic reticulum. Acyl-CoA:cholesterol O-acyltransferase (EC 2.3.1.26), encoded by V3C99_004758.
- cholesterol-ester-nanode + H2O -> cholesterol + H+ + nonadecylic acid in the endoplasmic reticulum. Steryl-ester acylhydrolase (EC 3.1.1.13), encoded by V3C99_000399 or V3C99_000401 or V3C99_000731.
- cholesterol + eicosanoyl-CoA -> cholesterol-ester-eico + CoA in the endoplasmic reticulum. Acyl-CoA:cholesterol O-acyltransferase (EC 2.3.1.26), encoded by V3C99_004758.
- cholesterol-ester-eico + H2O -> cholesterol + eicosanoate + H+ in the endoplasmic reticulum. Steryl-ester acylhydrolase (EC 3.1.1.13), encoded by V3C99_000399 or V3C99_000401 or V3C99_000731.
- (13Z)-eicosenoyl-CoA + cholesterol -> cholesterol-ester-13-eicose + CoA in the endoplasmic reticulum. Acyl-CoA:cholesterol O-acyltransferase (EC 2.3.1.26), encoded by V3C99_004758.
- cholesterol-ester-13-eicose + H2O -> (13Z)-eicosenoic acid + cholesterol + H+ in the endoplasmic reticulum. Steryl-ester acylhydrolase (EC 3.1.1.13), encoded by V3C99_000399 or V3C99_000401 or V3C99_000731.
- (11Z)-eicosenoyl-CoA + cholesterol -> cholesterol-ester-11-eico + CoA in the endoplasmic reticulum. Acyl-CoA:cholesterol O-acyltransferase (EC 2.3.1.26), encoded by V3C99_004758.
- cholesterol-ester-11-eico + H2O -> cholesterol + cis-gondoic acid + H+ in the endoplasmic reticulum. Steryl-ester acylhydrolase (EC 3.1.1.13), encoded by V3C99_000399 or V3C99_000401 or V3C99_000731.
- 9-eicosenoyl-CoA + cholesterol -> cholesterol-ester-9-eicose + CoA in the endoplasmic reticulum. Acyl-CoA:cholesterol O-acyltransferase (EC 2.3.1.26), encoded by V3C99_004758.
- cholesterol-ester-9-eicose + H2O -> 9-eicosenoic acid + cholesterol + H+ in the endoplasmic reticulum. Steryl-ester acylhydrolase (EC 3.1.1.13), encoded by V3C99_000399 or V3C99_000401 or V3C99_000731.
- (8Z,11Z)-eicosadienoyl-CoA + cholesterol -> cholesterol-ester-8,11-eico + CoA in the endoplasmic reticulum. Acyl-CoA:cholesterol O-acyltransferase (EC 2.3.1.26), encoded by V3C99_004758.
- cholesterol-ester-8,11-eico + H2O -> 8,11-eicosadienoic acid + cholesterol + H+ in the endoplasmic reticulum. Steryl-ester acylhydrolase (EC 3.1.1.13), encoded by V3C99_000399 or V3C99_000401 or V3C99_000731.
- (5Z,8Z,11Z)-eicosatrienoyl-CoA + cholesterol -> cholesterol-ester-5,8,11-eico + CoA in the endoplasmic reticulum. Acyl-CoA:cholesterol O-acyltransferase (EC 2.3.1.26), encoded by V3C99_004758.
- cholesterol-ester-5,8,11-eico + H2O -> cholesterol + H+ + mead acid in the endoplasmic reticulum. Steryl-ester acylhydrolase (EC 3.1.1.13), encoded by V3C99_000399 or V3C99_000401 or V3C99_000731.
- cholesterol + heneicosanoyl-CoA -> cholesterol-ester-heneico + CoA in the endoplasmic reticulum. Acyl-CoA:cholesterol O-acyltransferase (EC 2.3.1.26), encoded by V3C99_004758.
- cholesterol-ester-heneico + H2O -> cholesterol + H+ + heneicosanoic acid in the endoplasmic reticulum. Steryl-ester acylhydrolase (EC 3.1.1.13), encoded by V3C99_000399 or V3C99_000401 or V3C99_000731.
- cholesterol + docosanoyl-CoA -> cholesterol-ester-docosa + CoA in the endoplasmic reticulum. Acyl-CoA:cholesterol O-acyltransferase (EC 2.3.1.26), encoded by V3C99_004758.
- cholesterol-ester-docosa + H2O -> behenic acid + cholesterol + H+ in the endoplasmic reticulum. Steryl-ester acylhydrolase (EC 3.1.1.13), encoded by V3C99_000399 or V3C99_000401 or V3C99_000731.
- (13Z)-docosenoyl-CoA + cholesterol -> cholesterol-ester-13-docose + CoA in the endoplasmic reticulum. Acyl-CoA:cholesterol O-acyltransferase (EC 2.3.1.26), encoded by V3C99_004758.
- cholesterol-ester-13-docose + H2O -> cholesterol + cis-erucic acid + H+ in the endoplasmic reticulum. Steryl-ester acylhydrolase (EC 3.1.1.13), encoded by V3C99_000399 or V3C99_000401 or V3C99_000731.
- (11Z)-docosenoyl-CoA + cholesterol -> cholesterol-ester-11-docose + CoA in the endoplasmic reticulum. Acyl-CoA:cholesterol O-acyltransferase (EC 2.3.1.26), encoded by V3C99_004758.
- cholesterol-ester-11-docose + H2O -> cholesterol + cis-cetoleic acid + H+ in the endoplasmic reticulum. Steryl-ester acylhydrolase (EC 3.1.1.13), encoded by V3C99_000399 or V3C99_000401 or V3C99_000731.
- cholesterol + tricosanoyl-CoA -> cholesterol-ester-trico + CoA in the endoplasmic reticulum. Acyl-CoA:cholesterol O-acyltransferase (EC 2.3.1.26), encoded by V3C99_004758.
- cholesterol-ester-trico + H2O -> cholesterol + H+ + tricosanoic acid in the endoplasmic reticulum. Steryl-ester acylhydrolase (EC 3.1.1.13), encoded by V3C99_000399 or V3C99_000401 or V3C99_000731.
- cholesterol + tetracosanoyl-CoA -> cholesterol-ester-tetraco + CoA in the endoplasmic reticulum. Acyl-CoA:cholesterol O-acyltransferase (EC 2.3.1.26), encoded by V3C99_004758.
- cholesterol-ester-tetraco + H2O -> cholesterol + H+ + lignocerate in the endoplasmic reticulum. Steryl-ester acylhydrolase (EC 3.1.1.13), encoded by V3C99_000399 or V3C99_000401 or V3C99_000731.
- (15Z)-tetracosenoyl-CoA + cholesterol -> cholesterol-ester-15-tetra + CoA in the endoplasmic reticulum. Acyl-CoA:cholesterol O-acyltransferase (EC 2.3.1.26), encoded by V3C99_004758.
- cholesterol-ester-15-tetra + H2O -> cholesterol + H+ + nervonic acid in the endoplasmic reticulum. Steryl-ester acylhydrolase (EC 3.1.1.13), encoded by V3C99_000399 or V3C99_000401 or V3C99_000731.
- cholesterol + hexacosanoyl-CoA -> cholesterol-ester-hexacosa + CoA in the endoplasmic reticulum. Acyl-CoA:cholesterol O-acyltransferase (EC 2.3.1.26), encoded by V3C99_004758.
- cholesterol-ester-hexacosa + H2O -> cerotic acid + cholesterol + H+ in the endoplasmic reticulum. Steryl-ester acylhydrolase (EC 3.1.1.13), encoded by V3C99_000399 or V3C99_000401 or V3C99_000731.
- cholesterol + hexacosenoyl-CoA -> cholesterol-ester-hexecose + CoA in the endoplasmic reticulum. Acyl-CoA:cholesterol O-acyltransferase (EC 2.3.1.26), encoded by V3C99_004758.
- cholesterol-ester-hexecose + H2O -> cholesterol + H+ + ximenic acid in the endoplasmic reticulum. Steryl-ester acylhydrolase (EC 3.1.1.13), encoded by V3C99_000399 or V3C99_000401 or V3C99_000731.
- cholesterol + linolenoyl-CoA -> cholesterol-ester-linolen + CoA in the endoplasmic reticulum. Acyl-CoA:cholesterol O-acyltransferase (EC 2.3.1.26), encoded by V3C99_004758. PMID 2760547, 7822296, 9242919.
- cholesterol-ester-linolen + H2O -> cholesterol + H+ + linolenate in the endoplasmic reticulum. Steryl-ester acylhydrolase (EC 3.1.1.13), encoded by V3C99_000399 or V3C99_000401 or V3C99_000731. PMID 11230747, 8112342.
- (6Z,9Z,12Z,15Z)-octadecatetraenoyl-CoA + cholesterol -> cholesterol-ester-6,9,12,15-octa + CoA in the endoplasmic reticulum. Acyl-CoA:cholesterol O-acyltransferase (EC 2.3.1.26), encoded by V3C99_004758.
- cholesterol-ester-6,9,12,15-octa + H2O -> cholesterol + H+ + stearidonic acid in the endoplasmic reticulum. Steryl-ester acylhydrolase (EC 3.1.1.13), encoded by V3C99_000399 or V3C99_000401 or V3C99_000731.
- (8Z,11Z,14Z,17Z)-eicosatetraenoyl-CoA + cholesterol -> cholesterol-ester-8,11,14,17-eico + CoA in the endoplasmic reticulum. Acyl-CoA:cholesterol O-acyltransferase (EC 2.3.1.26), encoded by V3C99_004758.
- cholesterol-ester-8,11,14,17-eico + H2O -> cholesterol + H+ + omega-3-arachidonic acid in the endoplasmic reticulum. Steryl-ester acylhydrolase (EC 3.1.1.13), encoded by V3C99_000399 or V3C99_000401 or V3C99_000731.
- (5Z,8Z,11Z,14Z,17Z)-eicosapentaenoyl-CoA + cholesterol -> cholesterol-ester-5,8,11,14,17-eico + CoA in the endoplasmic reticulum. Acyl-CoA:cholesterol O-acyltransferase (EC 2.3.1.26), encoded by V3C99_004758.
- cholesterol-ester-5,8,11,14,17-eico + H2O -> cholesterol + EPA + H+ in the endoplasmic reticulum. Steryl-ester acylhydrolase (EC 3.1.1.13), encoded by V3C99_000399 or V3C99_000401 or V3C99_000731.
- (7Z,10Z,13Z,16Z,19Z)-docosapentaenoyl-CoA + cholesterol -> cholesterol-ester-7,10,13,16,19-docosa + CoA in the endoplasmic reticulum. Acyl-CoA:cholesterol O-acyltransferase (EC 2.3.1.26), encoded by V3C99_004758.
- cholesterol-ester-7,10,13,16,19-docosa + H2O -> cholesterol + DPA + H+ in the endoplasmic reticulum. Steryl-ester acylhydrolase (EC 3.1.1.13), encoded by V3C99_000399 or V3C99_000401 or V3C99_000731.
- (9Z,12Z,15Z,18Z,21Z)-tetracosapentaenoyl-CoA + cholesterol -> cholesterol-ester-9,12,15,18,21-tetra + CoA in the endoplasmic reticulum. Acyl-CoA:cholesterol O-acyltransferase (EC 2.3.1.26), encoded by V3C99_004758.
- cholesterol-ester-9,12,15,18,21-tetra + H2O -> (9Z,12Z,15Z,18Z,21Z)-TPA + cholesterol + H+ in the endoplasmic reticulum. Steryl-ester acylhydrolase (EC 3.1.1.13), encoded by V3C99_000399 or V3C99_000401 or V3C99_000731.
- (6Z,9Z,12Z,15Z,18Z,21Z)-tetracosahexaenoyl-CoA + cholesterol -> cholesterol-ester-6,9,12,15,18,21-tetra + CoA in the endoplasmic reticulum. Acyl-CoA:cholesterol O-acyltransferase (EC 2.3.1.26), encoded by V3C99_004758.
- cholesterol-ester-6,9,12,15,18,21-tetra + H2O -> (6Z,9Z,12Z,15Z,18Z,21Z)-THA + cholesterol + H+ in the endoplasmic reticulum. Steryl-ester acylhydrolase (EC 3.1.1.13), encoded by V3C99_000399 or V3C99_000401 or V3C99_000731.
- (4Z,7Z,10Z,13Z,16Z,19Z)-docosahexaenoyl-CoA + cholesterol -> cholesterol-ester-4,7,10,13,16,19-doco + CoA in the endoplasmic reticulum. Acyl-CoA:cholesterol O-acyltransferase (EC 2.3.1.26), encoded by V3C99_004758.
- cholesterol-ester-4,7,10,13,16,19-doco + H2O -> cholesterol + DHA + H+ in the endoplasmic reticulum. Steryl-ester acylhydrolase (EC 3.1.1.13), encoded by V3C99_000399 or V3C99_000401 or V3C99_000731.
- (11Z,14Z,17Z)-eicosatrienoyl-CoA + cholesterol -> cholesterol-ester-11,14,17-eico + CoA in the endoplasmic reticulum. Acyl-CoA:cholesterol O-acyltransferase (EC 2.3.1.26), encoded by V3C99_004758.
- cholesterol-ester-11,14,17-eico + H2O -> (11Z,14Z,17Z)-eicosatrienoic acid + cholesterol + H+ in the endoplasmic reticulum. Steryl-ester acylhydrolase (EC 3.1.1.13), encoded by V3C99_000399 or V3C99_000401 or V3C99_000731.
- 13,16,19-docosatrienoyl-CoA + cholesterol -> cholesterol-ester-13,16,19-doco + CoA in the endoplasmic reticulum. Acyl-CoA:cholesterol O-acyltransferase (EC 2.3.1.26), encoded by V3C99_004758.
- cholesterol-ester-13,16,19-doco + H2O -> 13,16,19-docosatrienoic acid + cholesterol + H+ in the endoplasmic reticulum. Steryl-ester acylhydrolase (EC 3.1.1.13), encoded by V3C99_000399 or V3C99_000401 or V3C99_000731.
- 10,13,16,19-docosatetraenoyl-CoA + cholesterol -> cholesterol-ester-10,13,16,19-docosa + CoA in the endoplasmic reticulum. Acyl-CoA:cholesterol O-acyltransferase (EC 2.3.1.26), encoded by V3C99_004758.
- 12,15,18,21-tetracosatetraenoyl-CoA + cholesterol -> cholesterol-ester-12,15,18,21-tetracosa + CoA in the endoplasmic reticulum. Acyl-CoA:cholesterol O-acyltransferase (EC 2.3.1.26), encoded by V3C99_004758.
- cholesterol-ester-12,15,18,21-tetracosa + H2O -> 12,15,18,21-tetracosatetraenoic acid + cholesterol + H+ in the endoplasmic reticulum. Steryl-ester acylhydrolase (EC 3.1.1.13), encoded by V3C99_000399 or V3C99_000401 or V3C99_000731.
- cholesterol + linoleoyl-CoA -> cholesterol-ester-lin + CoA in the endoplasmic reticulum. Acyl-CoA:cholesterol O-acyltransferase (EC 2.3.1.26), encoded by V3C99_004758. PMID 2760547, 7822296, 9242919.
- cholesterol-ester-lin + H2O -> cholesterol + H+ + linoleate in the endoplasmic reticulum. Steryl-ester acylhydrolase (EC 3.1.1.13), encoded by V3C99_000399 or V3C99_000401 or V3C99_000731. PMID 11230747, 8112342.
- cholesterol + gamma-linolenoyl-CoA -> cholesterol-ester-gamma-lin + CoA in the endoplasmic reticulum. Acyl-CoA:cholesterol O-acyltransferase (EC 2.3.1.26), encoded by V3C99_004758. PMID 2760547, 7822296, 9242919.
- cholesterol-ester-gamma-lin + H2O -> cholesterol + gamma-linolenate + H+ in the endoplasmic reticulum. Steryl-ester acylhydrolase (EC 3.1.1.13), encoded by V3C99_000399 or V3C99_000401 or V3C99_000731. PMID 11230747, 8112342.
- cholesterol + dihomo-gamma-linolenoyl-CoA -> cholesterol-ester-dihomo-gamma + CoA in the endoplasmic reticulum. Acyl-CoA:cholesterol O-acyltransferase (EC 2.3.1.26), encoded by V3C99_004758.
- cholesterol-ester-dihomo-gamma + H2O -> cholesterol + dihomo-gamma-linolenate + H+ in the endoplasmic reticulum. Steryl-ester acylhydrolase (EC 3.1.1.13), encoded by V3C99_000399 or V3C99_000401 or V3C99_000731.
- arachidonyl-CoA + cholesterol -> cholesterol-ester-arach + CoA in the endoplasmic reticulum. Acyl-CoA:cholesterol O-acyltransferase (EC 2.3.1.26), encoded by V3C99_004758. PMID 2760547, 7822296, 9242919.
- cholesterol-ester-arach + H2O -> arachidonate + cholesterol + H+ in the endoplasmic reticulum. Steryl-ester acylhydrolase (EC 3.1.1.13), encoded by V3C99_000399 or V3C99_000401 or V3C99_000731. PMID 11230747, 8112342.
- (7Z,10Z,13Z,16Z)-docosatetraenoyl-CoA + cholesterol -> cholesterol-ester-7,10,13,16-docosa + CoA in the endoplasmic reticulum. Acyl-CoA:cholesterol O-acyltransferase (EC 2.3.1.26), encoded by V3C99_004758.
- cholesterol-ester-7,10,13,16-docosa + H2O -> adrenic acid + cholesterol + H+ in the endoplasmic reticulum. Steryl-ester acylhydrolase (EC 3.1.1.13), encoded by V3C99_000399 or V3C99_000401 or V3C99_000731.
- (9Z,12Z,15Z,18Z)-tetracosatetraenoyl-CoA + cholesterol -> cholesterol-ester-9,12,15,18-tetraco + CoA in the endoplasmic reticulum. Acyl-CoA:cholesterol O-acyltransferase (EC 2.3.1.26), encoded by V3C99_004758.
- cholesterol-ester-9,12,15,18-tetraco + H2O -> (9Z,12Z,15Z,18Z)-TTA + cholesterol + H+ in the endoplasmic reticulum. Steryl-ester acylhydrolase (EC 3.1.1.13), encoded by V3C99_000399 or V3C99_000401 or V3C99_000731.
- (6Z,9Z,12Z,15Z,18Z)-tetracosapentaenoyl-CoA + cholesterol -> cholesterol-ester-6,9,12,15,18-tetraco + CoA in the endoplasmic reticulum. Acyl-CoA:cholesterol O-acyltransferase (EC 2.3.1.26), encoded by V3C99_004758.
- cholesterol-ester-6,9,12,15,18-tetraco + H2O -> (6Z,9Z,12Z,15Z,18Z)-TPA + cholesterol + H+ in the endoplasmic reticulum. Steryl-ester acylhydrolase (EC 3.1.1.13), encoded by V3C99_000399 or V3C99_000401 or V3C99_000731.
- (4Z,7Z,10Z,13Z,16Z)-docosapentaenoyl-CoA + cholesterol -> cholesterol-ester-4,7,10,13,16-docosa + CoA in the endoplasmic reticulum. Acyl-CoA:cholesterol O-acyltransferase (EC 2.3.1.26), encoded by V3C99_004758.
- cholesterol-ester-4,7,10,13,16-docosa + H2O -> (4Z,7Z,10Z,13Z,16Z)-DPA + cholesterol + H+ in the endoplasmic reticulum. Steryl-ester acylhydrolase (EC 3.1.1.13), encoded by V3C99_000399 or V3C99_000401 or V3C99_000731.
- (11Z,14Z)-eicosadienoyl-CoA + cholesterol -> cholesterol-ester-11,14-eicosa + CoA in the endoplasmic reticulum. Acyl-CoA:cholesterol O-acyltransferase (EC 2.3.1.26), encoded by V3C99_004758.
- cholesterol-ester-11,14-eicosa + H2O -> (11Z,14Z)-eicosadienoic acid + cholesterol + H+ in the endoplasmic reticulum. Steryl-ester acylhydrolase (EC 3.1.1.13), encoded by V3C99_000399 or V3C99_000401 or V3C99_000731.
- (13Z,16Z)-docosadienoyl-CoA + cholesterol -> cholesterol-ester-13,16-docosa + CoA in the endoplasmic reticulum. Acyl-CoA:cholesterol O-acyltransferase (EC 2.3.1.26), encoded by V3C99_004758.
- cholesterol-ester-13,16-docosa + H2O -> (13Z,16Z)-docosadienoic acid + cholesterol + H+ in the endoplasmic reticulum. Steryl-ester acylhydrolase (EC 3.1.1.13), encoded by V3C99_000399 or V3C99_000401 or V3C99_000731.
- 10,13,16-docosatrienoyl-CoA + cholesterol -> cholesterol-ester-10,13,16-docosa + CoA in the endoplasmic reticulum. Acyl-CoA:cholesterol O-acyltransferase (EC 2.3.1.26), encoded by V3C99_004758.
- cholesterol-ester-10,13,16-docosa + H2O -> 10,13,16-docosatriynoic acid + cholesterol + H+ in the endoplasmic reticulum. Steryl-ester acylhydrolase (EC 3.1.1.13), encoded by V3C99_000399 or V3C99_000401 or V3C99_000731.
- cholesterol-ester-tridec + H2O -> cholesterol + H+ + tridecylic acid in the lysosome. Steryl-ester acylhydrolase (EC 3.1.1.13), encoded by V3C99_000399 or V3C99_000401 or V3C99_000731.
- cholesterol-ester-penta + H2O -> cholesterol + H+ + pentadecylic acid in the lysosome. Steryl-ester acylhydrolase (EC 3.1.1.13), encoded by V3C99_000399 or V3C99_000401 or V3C99_000731.
- cholesterol-ester-palm + H2O -> cholesterol + H+ + palmitate in the lysosome. Steryl-ester acylhydrolase (EC 3.1.1.13), encoded by V3C99_000399 or V3C99_000401 or V3C99_000731. PMID 11230747, 8112342.
- cholesterol-ester-palmn + H2O -> cholesterol + H+ + palmitolate in the lysosome. Steryl-ester acylhydrolase (EC 3.1.1.13), encoded by V3C99_000399 or V3C99_000401 or V3C99_000731.
- cholesterol-ester-stea + H2O -> cholesterol + H+ + stearate in the lysosome. Steryl-ester acylhydrolase (EC 3.1.1.13), encoded by V3C99_000399 or V3C99_000401 or V3C99_000731. PMID 11230747, 8112342.
- cholesterol-ester-ol + H2O -> cholesterol + H+ + oleate in the lysosome. Steryl-ester acylhydrolase (EC 3.1.1.13), encoded by V3C99_000399 or V3C99_000401 or V3C99_000731. PMID 11230747, 8112342.
- cholesterol-ester-nanode + H2O -> cholesterol + H+ + nonadecylic acid in the lysosome. Steryl-ester acylhydrolase (EC 3.1.1.13), encoded by V3C99_000399 or V3C99_000401 or V3C99_000731.
- cholesterol-ester-trico + H2O -> cholesterol + H+ + tricosanoic acid in the lysosome. Steryl-ester acylhydrolase (EC 3.1.1.13), encoded by V3C99_000399 or V3C99_000401 or V3C99_000731.
- cholesterol-ester-tetraco + H2O -> cholesterol + H+ + lignocerate in the lysosome. Steryl-ester acylhydrolase (EC 3.1.1.13), encoded by V3C99_000399 or V3C99_000401 or V3C99_000731.